SBML model, repository NIB-SI/skm-pss-adapters: output-no-genes (part 3 of 8)

14. rx00575: (nothing) => HSP[AT1G07400,AT1G09080,AT1G16030,AT1G53540,AT1G54050,AT1G56410,AT1G59860,AT2G19310,AT2G29500,AT3G09440,AT3G12580,AT3G46230,AT4G10250,AT4G24280,AT4G37910,AT5G02490,AT5G02500,AT5G09590,AT5G12020,AT5G12030,AT5G28540,AT5G37670,AT5G42020,AT5G49910,AT5G59720,PGSC0003DMG400027750,SOTUB04G010180.1.1,SOTUB09G009340.1.1]
   modifier: HSF[AT2G26150] [cytoplasm] (s_HSF_cyt_pa)
   note:the temperature regulation of HSFA2 translation was dependent on the structure of a hairpin in the 3′UTR
15. rx00244: (nothing) => WRKY70[AT3G56400] [cytoplasm] (s_WRKY70_cyt_pa)
   modifier: MYB33,44,65[AT3G11440,AT5G06100,AT5G67300,SOTUB06G030530.1.1] [cytoplasm] (s_MYB334465_cyt_pa)
16. rx00096 (dissociation): NPR1|NPR1 => NPR1[AT1G64280] [cytoplasm] (s_NPR1_cyt_p)
   modifier: TRX-H[AT1G45145,AT5G42980] [cytoplasm] (s_TRXH_cyt_pa)
17. rx00443: (nothing) => UTR1[AT2G02810]
   modifier: ORA59[AT1G06160] [nucleus] (s_ORA59_nuc_pa)
   note:Gene expression, VIGS, and ChIP analysis led to the identification of direct target genes of ORA59, ERF1, ROF2/FKBP65, UTR1, BGLU30/DIN2 as ACC-responsive genes, and CYP81F4, DR4, and ERF016 as MeJA-responsive genes.
18. rx00336 (biochemical reaction): UDP-Glc + cZ => cZ-glucosides
   modifier: UGT[AT1G22400,AT2G36750,AT2G36800,AT5G05860,AT5G05870]
   KEGG ath00908
   note:UGT76C1 and UGT76C2 recognized all cytokinins and glucosylated the hormones at the N7 and N9 positions. UGT85A1, UGT73C5, and UGT73C1 recognized trans-zeatin and dihydrozeatin, which have an available hydroxyl group for glucosylation and formed the O-glucosides.
19. rx00017 (degradation): EIN3(like)[AT2G27050,AT3G20770] [nucleus] (s_EIN3like_nuc_pa) => (nothing)
   modifier: EBF|SCF
20. rx00445: BIK1[AT2G39660] [cytoplasm] (s_BIK1_cyt_p) => BIK1[AT2G39660] [cytoplasm] (s_BIK1_cyt_pa)
   modifier: SIK1[AT1G69220]
   note: Therefore, we then investigated whether SIK1 associates with BIK1. To test this hypothesis, we expressed BIK1-FLAG and HA-SIK1 in Arabidopsis and performed
21. rx00044 (degradation): JAZ[AT1G17380,AT1G19180,AT1G30135,AT1G48500,AT1G70700,AT1G72450,AT1G74950,AT2G34600,AT3G17860,AT3G43440,AT5G13220,AT5G20900] [nucleus] => (nothing)
   modifier: COI1|JA-Ile|SCF
22. rx00447: (nothing) => RDR1,6[AT1G14790,AT3G49500]
   modifier: CAMTA3[AT2G22300,SOTUB04G020530.1.1] [cytoplasm] (s_CAMTA3_cyt_pa)
   note:CAMTA3 binds to RDR6 promoter and activates RDR6 transcription
23. rx00670 (non-covalent binding): TIP1-2[AT3G26520] + VPg [cytoplasm] (s_VPg_cyt_p) => TIP1-2|VPg
   note:To gain insights about the interaction between potyviral NIa and the host cell during infection, we constructed Tobacco etch virus (TEV, genus Potyvirus) infectious clones in which the VPg or the NIaPro domains of NIa were tagged with the affinity polypeptide Twin-Strep-tag and identified the host proteins targeted by the viral proteins by affinity purification followed by mass spectrometry analysis (AP-MS).
24. rx00080 (degradation): potyvirus [cytoplasm] (s_potyvirus_cyt_pa) => (nothing)
   modifier: Trichome-initiation
25. rx00448 (biochemical reaction): MeIAA => IAA [cytoplasm]
   modifier: IAMT1[AT5G55250]
   note:Conversion to MeIAA, likely by IAA CARBOXYMETHYLTRANSFERASE1 (IAMT1) in Arabidopsis (Zubieta et al., 2003; Qin et al., 2005), results in a non-polar modified auxin that is proba-bly capable of transporter-independent movement (Li et al., 2008; Yang et al., 2008).
26. rx00112 (degradation): ARF[AT1G19850,AT2G33860,AT5G60450,AT5G62000] [nucleus] (s_ARF_nuc_p) => (nothing)
   modifier: TAS3[AT3G17185,AT5G49615]
27. rx00449: RBOH[AT1G09090,AT1G19230,AT1G64060,AT3G45810,AT4G11230,AT4G25090,AT5G07390,AT5G47910,AT5G51060,AT5G60010,SOTUB06G025550.1.1,SOTUB06G025580.1.1,SOTUB08G028720.1.1] [apoplast] (s_RBOH_ap_p) => RBOH[AT1G09090,AT1G19230,AT1G64060,AT3G45810,AT4G11230,AT4G25090,AT5G07390,AT5G47910,AT5G51060,AT5G60010,SOTUB06G025550.1.1,SOTUB06G025580.1.1,SOTUB08G028720.1.1] [apoplast] (s_RBOH_ap_pa)
   modifier: LECRK19[AT5G60300] [cytoplasm] (s_LECRK19_cyt_pa)
   note:RBOHD, where the synthetic peptide GILRGANS(p)DT(p)NSDTESI was phosphorylated by DORN1-KD in the KiC assay; we verified the DORN1–RBOHD interaction by Co-IP assays in wild-type protoplasts, where a HA-tagged DORN1 was co-expressed with a Myc-tagged RBOHD either with or without the addition of ATP; we incubated N-terminal, recombinant RBOHD protein with the purified DORN1 kinase domain and assayed for phosphorylation by radiolabeling with 32P-ATP.
28. rx00123 (degradation): WRKY53[AT4G23810] => (nothing)
   modifier: UPL5[AT4G12570]
29. rx00133 (degradation): ROS [cytoplasm] => (nothing)
   modifier: AOX[AT1G32350,AT3G22370]
30. rx00450: (nothing) => BGLU30[AT3G60140]
   modifier: ORA59[AT1G06160] [nucleus] (s_ORA59_nuc_pa)
   note:Gene expression, VIGS, and ChIP analysis led to the identification of direct target genes of ORA59, ERF1, ROF2/FKBP65, UTR1, BGLU30/DIN2 as ACC-responsive genes, and CYP81F4, DR4, and ERF016 as MeJA-responsive genes.
31. rx00150 (degradation): CAMTA3[AT2G22300,SOTUB04G020530.1.1] [nucleus] => (nothing)
   modifier: SR1IP1[AT5G67385]
32. rx00451: RBOH[AT1G09090,AT1G19230,AT1G64060,AT3G45810,AT4G11230,AT4G25090,AT5G07390,AT5G47910,AT5G51060,AT5G60010,SOTUB06G025550.1.1,SOTUB06G025580.1.1,SOTUB08G028720.1.1] [apoplast] (s_RBOH_ap_p) => RBOH[AT1G09090,AT1G19230,AT1G64060,AT3G45810,AT4G11230,AT4G25090,AT5G07390,AT5G47910,AT5G51060,AT5G60010,SOTUB06G025550.1.1,SOTUB06G025580.1.1,SOTUB08G028720.1.1] [apoplast] (s_RBOH_ap_pa)
   modifier: SIK1[AT1G69220]
   note:To investigate whether SIK1 directly regulates RBOHD, we first expressed SIK1 and RBOHD in Arabidopsis and performed coIP to test their interaction. A specific signal for HA-SIK1 was clearly observed in the FLAG-RBOHD immunoprecipitate
33. rx00345 (biochemical reaction): DZ-riboside => DZ-ribotide
   modifier: ADK[AT3G09820,AT5G03300]
   note:ADK is in fact phosphorylating CK ribosides. [...] All of the CK ribosides analyzed (iPR, ZR, cZR, and dihydrozeatin riboside [DZR]) showed significant accumulation in both sADK and amiADK plants.
34. rx00151: (nothing) => ORA59[AT1G06160] [nucleus] (s_ORA59_nuc_pa)
   modifiers: GRX480[AT1G28480] [nucleus] (s_GRX480_nuc_pa), TGA2,5,6[AT3G12250,AT5G06950,AT5G06960], ERF1[AT3G23240,AT4G17500,SOTUB12G018730.1.1] [nucleus]
35. rx00736: BSU1[AT1G03445] [cytoplasm] (s_BSU1_cyt_p) => BSU1[AT1G03445] [cytoplasm] (s_BSU1_cyt_pa)
   modifier: CDG1[AT3G26940]
   note:Consistent with the previous report, phosphorylation by CDG1 increased the interaction of WT BSU1 with BIN2
36. rx00168 (degradation): Ca2+ [cytoplasm] => (nothing)
   modifier: TNL[unknown]
37. rx00384: AHK2,3,4[AT1G27320,AT2G01830,AT5G35750] [endoplasmic reticulum] (s_AHK234_er_p) => AHK2,3,4[AT1G27320,AT2G01830,AT5G35750] [endoplasmic reticulum] (s_AHK234_er_pa)
   modifier: tZ
38. rx00245: (nothing) => WRKY46[AT2G46400]
   modifier: WRKY8[AT5G46350] [nucleus] (s_WRKY8_nuc_pa)
39. rx00210 (biochemical reaction): PR1[AT2G14580,AT2G14610,SOTUB09G006090.1.1,SOTUB09G006100.1.1,SOTUB09G006110.1.1] [cytoplasm] (s_PR1_cyt_pa) => PR1[AT2G14580,AT2G14610,SOTUB09G006090.1.1,SOTUB09G006100.1.1,SOTUB09G006110.1.1] [cytoplasm] (s_PR1_cyt_p)
   modifier: EIN2[AT5G03280] [cytoplasm]
40. rx00260 (degradation): ROS [cytoplasm] => (nothing)
   modifier: CAT[AT1G20620,AT1G20630,AT4G35090,SOTUB12G027890.1.1] [peroxisome] (s_CAT_per_pa)
41. rx00737: MAPKKK8[AT4G08500] [cytoplasm] (s_MAPKKK8_cyt_p) => MAPKKK8[AT4G08500] [cytoplasm] (s_MAPKKK8_cyt_pa)
   modifier: BSU1[AT1G03445] [cytoplasm] (s_BSU1_cyt_pa)
   note: Our observations of direct interaction between BSU1 and MEKK1 support a model that BSU1 activates MEKK1 by dephosphorylating its auto-regulatory domain.
42. rx00385: AHK2,3,4[AT1G27320,AT2G01830,AT5G35750] [endoplasmic reticulum] (s_AHK234_er_p) => AHK2,3,4[AT1G27320,AT2G01830,AT5G35750] [endoplasmic reticulum] (s_AHK234_er_pa)
   modifier: cZ
43. rx00246: (nothing) => WRKY46[AT2G46400]
   modifier: WRKY28[AT4G18170] [nucleus] (s_WRKY28_nuc_pa)
44. rx00311 (biochemical reaction): CAT[AT1G20620,AT1G20630,AT4G35090,SOTUB12G027890.1.1] [peroxisome] (s_CAT_per_pa) => CAT[AT1G20620,AT1G20630,AT4G35090,SOTUB12G027890.1.1] [peroxisome] (s_CAT_per_p)
   modifier: SA [cytoplasm]
45. rx00261 (degradation): ROS [cytoplasm] => (nothing)
   modifier: APX[AT1G07890,AT3G09640,AT4G09010,AT4G32320,AT4G35000,AT4G35970]
46. rx00729 (non-covalent binding): HSP90[AT2G04030,AT3G07770,AT4G24190,AT5G52640,AT5G56000,AT5G56010,AT5G56030] + SGT1[AT4G11260,AT4G23570] [cytoplasm] (s_SGT1_cyt_p) + HSP70[AT3G12580] => HSP70|HSP90|SGT1 [cytoplasm] (s_HSP70HSP90SGT1_cyt_c)
   note:SGT1b–HSP70–HSP90 chaperones play a key role in JA–COR signalling
47. rx00247: (nothing) => WRKY46[AT2G46400]
   modifier: WRKY48[AT5G49520] [nucleus] (s_WRKY48_nuc_pa)
48. rx00262 (degradation): ROS [cytoplasm] => (nothing)
   modifier: GPX[AT1G63460,AT2G25080,AT2G31570,AT2G43350,AT2G48150,AT3G63080,AT4G11600,AT4G31870]
49. rx00386: AHK2,3,4[AT1G27320,AT2G01830,AT5G35750] [endoplasmic reticulum] (s_AHK234_er_p) => AHK2,3,4[AT1G27320,AT2G01830,AT5G35750] [endoplasmic reticulum] (s_AHK234_er_pa)
   modifier: DZ
50. rx00248: (nothing) => ACS[AT1G01480,AT2G22810,AT3G49700,AT3G61510,AT4G08040,AT4G11280,AT4G26200,AT4G37770,AT5G65800] [cytoplasm] (s_ACS_cyt_p)
   modifier: WRKY33[AT2G38470] [nucleus] (s_WRKY33_nuc_pa)
51. rx00275 (degradation): CPS[AT4G02780,SOTUB06G034690.1.1] => (nothing)
   modifier: vsiRNA34327
52. rx00387: AHK2,3,4[AT1G27320,AT2G01830,AT5G35750] [endoplasmic reticulum] (s_AHK234_er_p) => AHK2,3,4[AT1G27320,AT2G01830,AT5G35750] [endoplasmic reticulum] (s_AHK234_er_pa)
   modifier: iP
53. rx00250: (nothing) => ORA59[AT1G06160] [nucleus] (s_ORA59_nuc_pa)
   modifier: MYC2[AT1G32640] [nucleus] (s_MYC2_nuc_pa)
54. rx00730: COI1[AT2G39940] [cytoplasm] (s_COI1_cyt_p) => COI1[AT2G39940] [cytoplasm] (s_COI1_cyt_pa)
   modifier: HSP70|HSP90|SGT1 [cytoplasm] (s_HSP70HSP90SGT1_cyt_ca)
   note: JA–COR receptor COI1 is a client protein of SGT1b–HSP70–HSP90 chaperone complexes
55. rx00251: (nothing) => NAC019[AT1G52890] [nucleus]
   modifier: MYC2[AT1G32640] [nucleus] (s_MYC2_nuc_pa)
56. rx00001 (biochemical reaction): L-Met => SAMe [cytoplasm] (s_SAMe_cyt_m)
   modifier: SAMS[AT1G02500,AT2G36880,AT3G17390,AT4G01850] [cytoplasm]
57. rx00276 (degradation): GA20ox[AT1G44090,AT1G60980,AT4G25420,AT5G07200,AT5G51810,SOTUB01G031210.1.1,SOTUB03G007160.1.1,SOTUB09G017710.1.1,SOTUB10G011620.1.1,SOTUB11G029030.1.1] [cytoplasm] (s_GA20ox_cyt_pa) => (nothing)
   modifier: vsiRNA12986
58. rx00252: (nothing) => NAC055[AT3G15500] [nucleus]
   modifier: MYC2[AT1G32640] [nucleus] (s_MYC2_nuc_pa)
59. rx00731: TIR1[AT3G62980] [cytoplasm] (s_TIR1_cyt_p) => TIR1[AT3G62980] [cytoplasm] (s_TIR1_cyt_pa)
   modifier: SGT1[AT4G11260,AT4G23570] [cytoplasm] (s_SGT1_cyt_pa)
   note:The auxin receptor TIR1 is also a client protein of SGT1b
60. rx00100 (non-covalent binding): NIMIN[AT1G02450,AT1G09415,AT3G25882] + NPR1[AT1G64280] [nucleus] (s_NPR1_nuc_pa) => NIMIN|NPR1
61. rx00253: (nothing) => NAC072[AT4G27410] [nucleus]
   modifier: MYC2[AT1G32640] [nucleus] (s_MYC2_nuc_pa)
62. rx00732: CDPK[AT1G35670,AT2G17290,AT3G10660,AT4G09570,AT4G35310,AT5G04870,SOTUB12G031760.1.1] [cytoplasm] (s_CDPK_cyt_p) => CDPK[AT1G35670,AT2G17290,AT3G10660,AT4G09570,AT4G35310,AT5G04870,SOTUB12G031760.1.1] [cytoplasm] (s_CDPK_cyt_pa)
   modifier: Ca2+ [cytoplasm]
   note:The kinase activity of AK1-6H was stimulated by Ca2+ (up to 127-fold)
63. rx00614: CO2-deficiency [chloroplast] (s_CO2deficiency_chl_pr) => CO2-deficiency [chloroplast] (s_CO2deficiency_chl_pra)
   modifier: Waterlogging
   note:The submergence of plant tissues impedes cellular access to O2 and CO2 , which can severely disrupt metabolism
64. rx00002 (biochemical reaction): SAMe [cytoplasm] (s_SAMe_cyt_m) => ACC
   modifier: ACS[AT1G01480,AT2G22810,AT3G49700,AT3G61510,AT4G08040,AT4G11280,AT4G26200,AT4G37770,AT5G65800] [cytoplasm] (s_ACS_cyt_pa)
65. rx00733: NAC92[AT5G39610] [cytoplasm] (s_NAC92_cyt_p) => NAC92[AT5G39610] [cytoplasm] (s_NAC92_cyt_pa)
   modifier: CDPK[AT1G35670,AT2G17290,AT3G10660,AT4G09570,AT4G35310,AT5G04870,SOTUB12G031760.1.1] [cytoplasm] (s_CDPK_cyt_pa)
   note:CPK1 phosphorylates ORE1 within an intrinsically disordered region located at the C-terminal transcription regulatory domain of the ORE1 protein and controls transactivation
66. rx00615: O2-deficiency => O2-deficiency
   modifier: Waterlogging
   note:The submergence of plant tissues impedes cellular access to O2 and CO2 , which can severely disrupt metabolism
67. rx00254: (nothing) => ICS[AT1G18870,AT1G74710]
   modifier: NAC019[AT1G52890] [nucleus]
68. rx00003 (biochemical reaction): ACC => ET
   modifier: ACO[AT1G05010,AT1G12010,AT1G62380,AT1G77330,AT2G19590,SOTUB07G018820.1.1] [cytoplasm] (s_ACO_cyt_pa)
69. rx00282 (degradation): GA3ox[AT1G15550,AT1G80330,AT1G80340,AT4G21690,SOTUB06G023360.1.1] => (nothing)
   modifier: phasiRNA931[PHASIRNA931]
70. rx00255: (nothing) => ICS[AT1G18870,AT1G74710]
   modifier: NAC055[AT3G15500] [nucleus]
71. rx00200 (non-covalent binding): CI [cytoplasm] (s_CI_cyt_p) + AGO1[AT1G48410] [cytoplasm] (s_AGO1_cyt_pa) => AGO1,5,7,10|CI
72. rx00297 (degradation): DELLA|GA|GID1 => (nothing)
   modifier: GID|SCF
73. rx00256: (nothing) => ICS[AT1G18870,AT1G74710]
   modifier: NAC072[AT4G27410] [nucleus]
74. rx00734: (nothing) => ENDO1[AT1G11190]
   modifier: NAC92[AT5G39610] [cytoplasm] (s_NAC92_cyt_pa)
   note:In the presence of CPK1-VK, in addition to ORE1, a significant further increase in BFN1 promoter activation (30-fold) occurred
75. rx00298 (degradation): GA|GID1|SLR1 => (nothing)
   modifier: GID|SCF
76. rx00257: (nothing) => SAGT[AT2G43820,AT2G43840]
   modifier: NAC019[AT1G52890] [nucleus]
77. rx00735: BSU1[AT1G03445] [cytoplasm] (s_BSU1_cyt_p) => BSU1[AT1G03445] [cytoplasm] (s_BSU1_cyt_pa)
   modifier: BIK1[AT2G39660] [cytoplasm] (s_BIK1_cyt_pa)
   note:These results demonstrate that BIK1 phosphorylates the Ser251 residue of BSU1 in response to flagellin–FLS2 signalling
78. rx00201 (non-covalent binding): CPIP[AT1G10350,AT3G08910] + CP [cytoplasm] (s_CP_cyt_p) => CP|CPIP
79. rx00115 (degradation): potyvirus [cytoplasm] (s_potyvirus_cyt_pa) => (nothing)
   modifier: RISC - vsiRNA [cytoplasm] (s_RISCvsiRNA_cyt_pr)
   note:[...] RNA silencing operates as an innate antiviral defence in higher plants.
80. rx00258: (nothing) => SAGT[AT2G43820,AT2G43840]
   modifier: NAC055[AT3G15500] [nucleus]
81. rx00546: ATG13A[AT3G49590] [cytoplasm] (s_ATG13A_cyt_pa) => ATG13A[AT3G49590] [cytoplasm] (s_ATG13A_cyt_p)
   modifier: TORC1
   note:We demonstrated that ATG13 was directly phosphorylated by mTOR [...] Based on these results, we conclude that phosphorylation of ATG13 on Ser-224 and Ser-258 inhibits autophagy initiation
82. rx00305 (degradation): MYB33,44,65[AT3G11440,AT5G06100,AT5G67300,SOTUB06G030530.1.1] [cytoplasm] (s_MYB334465_cyt_p) => (nothing)
   modifier: miR159AB[AT1G18075,AT1G73687]
83. rx00259: (nothing) => SAGT[AT2G43820,AT2G43840]
   modifier: NAC072[AT4G27410] [nucleus]
84. rx00204 (non-covalent binding): HC-Pro [cytoplasm] (s_HCPro_cyt_p) + DXPS2[AT4G15560] => DXPS2|HC-Pro
85. rx00307 (degradation): MYB33,44,65[AT3G11440,AT5G06100,AT5G67300,SOTUB06G030530.1.1] [cytoplasm] (s_MYB334465_cyt_p) => (nothing)
   modifier: miR319a-3p[MIR319A-3P]
86. rx00607: (nothing) => NAC055[AT3G15500] [nucleus]
   modifier: AREB/ABF[AT1G45249,AT1G49720,AT3G19290,AT4G34000] [cytoplasm] (s_AREBABF_cyt_pa)
   note:Promoter fragments of the NAC072, NAC019, and NAC055 genes contain ABRE motifs, and was bound either ABF3 or ABF4 according to yeast one-hybrid assays
87. rx00277: (nothing) => GA20ox[AT1G44090,AT1G60980,AT4G25420,AT5G07200,AT5G51810,SOTUB01G031210.1.1,SOTUB03G007160.1.1,SOTUB09G017710.1.1,SOTUB10G011620.1.1,SOTUB11G029030.1.1] [cytoplasm] (s_GA20ox_cyt_pa)
   modifier: miR167e-3p[MIR167E-3P]
88. rx00125 (non-covalent binding): WRKY30[AT5G24110] + WRKY53[AT4G23810] => WRKY30|WRKY53
89. rx00320 (degradation): D53[OS11G0104300] => (nothing)
   modifier: D14|MAX2|SCF
90. rx00738: CML12[AT2G41100] [cytoplasm] (s_CML12_cyt_p) => CML12[AT2G41100] [cytoplasm] (s_CML12_cyt_pa)
   modifier: Ca2+ [cytoplasm]
   note:TCH3 binding to PID is Ca2+ dependent
91. rx00128 (non-covalent binding): WRKY57[AT1G69310] + JAZ[AT1G17380,AT1G19180,AT1G30135,AT1G48500,AT1G70700,AT1G72450,AT1G74950,AT2G34600,AT3G17860,AT3G43440,AT5G13220,AT5G20900] [nucleus] => JAZ|WRKY57
92. rx00302: (nothing) => MYB33,44,65[AT3G11440,AT5G06100,AT5G67300,SOTUB06G030530.1.1] [cytoplasm] (s_MYB334465_cyt_pa)
   modifier: GA
93. rx00004 (transport): Cu2+ [cytoplasm] => Cu2+ [endoplasmic reticulum]
   modifier: HMA[AT1G63440,AT5G44790]
94. rx00205 (non-covalent binding): HC-Pro [cytoplasm] (s_HCPro_cyt_p) + ATPB[ATCG00480] => ATPB|HC-Pro
95. rx00130 (non-covalent binding): AUX/IAA[AT1G04100,AT1G04240,AT1G04250,AT1G04550,AT1G15050,AT1G15580,AT1G51950,AT1G52830,AT1G80390,AT2G01200,AT2G22670,AT2G33310,AT2G46990,AT3G04730,AT3G15540,AT3G16500,AT3G17600,AT3G23030,AT3G23050,AT3G62100,AT4G14550,AT4G14560,AT4G28640,AT4G29080,AT4G32280,AT5G25890,AT5G43700,AT5G57420,AT5G65670] + WRKY57[AT1G69310] => AUX/IAA|WRKY57
96. rx00308: (nothing) => MYB33,44,65[AT3G11440,AT5G06100,AT5G67300,SOTUB06G030530.1.1] [cytoplasm] (s_MYB334465_cyt_p)
   modifier: miR6022[MIR6022-3P]
97. rx00031 (transport): OPDA [chloroplast] => OPDA [peroxisome]
   modifier: CTS[AT4G39850] [chloroplast]
98. rx00156 (non-covalent binding): TGA2,5,6[AT3G12250,AT5G06950,AT5G06960] + SCL14[AT1G07530] => SCL14|TGA2,5,6
99. rx00055 (non-covalent binding): RIN4[AT3G25070] + NDR1[AT3G20600] => NDR1|RIN4
100. rx00739 (non-covalent binding): PID[AT2G34650] + CML12[AT2G41100] [cytoplasm] (s_CML12_cyt_pa) => CML12|PID
   modifier: Ca2+ [cytoplasm]
   note:TCH3 binding to PID is Ca2+ dependent
101. rx00039 (transport): JA [peroxisome] => JA [cytoplasm]
   modifier: JAT2[AT2G39350]
102. rx00226 (non-covalent binding): VPg [cytoplasm] (s_VPg_cyt_p) + OBE1[AT3G07780] => OBE1|VPg
103. rx00309: (nothing) => NPR1[AT1G64280] [cytoplasm] (s_NPR1_cyt_p)
   modifier: WRKY6,18[AT4G31800] [nucleus]
   note:WRKY6 positively regulates NPR1 expression by directly binding to the W-boxes upstream of the NPR1 promoter.
104. rx00097 (transport): NPR1[AT1G64280] [cytoplasm] (s_NPR1_cyt_pa) => NPR1[AT1G64280] [nucleus] (s_NPR1_nuc_pa)
   modifiers: SNRK2[AT1G10940,AT1G78290,AT4G33950,SOTUB02G032470.1.1] [cytoplasm] (s_SNRK2_cyt_pa), MOS[AT1G80680,AT4G02150,AT5G05680]
   note:SnRK2.8 phosphorylates NPR1 during SAR. The SnRK2.8-mediated phosphorylation of NPR1 is necessary for its nuclear import.
105. rx00227 (non-covalent binding): RH8[AT4G00660] + VPg [cytoplasm] (s_VPg_cyt_p) => RH8|VPg
106. rx00391: (nothing) => ARR-A[AT1G10470,AT1G19050,AT1G59940,AT1G74890,AT2G40670,AT2G41310,AT3G48100,AT3G56380,AT3G57040,AT5G62920] [nucleus] (s_ARRA_nuc_p)
   modifier: ARR-B[AT1G49190,AT1G67710,AT2G01760,AT2G25180,AT2G27070,AT3G16857,AT3G62670,AT4G16110,AT4G31920,AT5G07210,AT5G58080] [nucleus] (s_ARRB_nuc_pa)
   KEGG k14492
   note:-
107. rx00005: ETR[AT1G04310,AT1G66340,AT2G40940,AT3G04580,AT3G23150] [endoplasmic reticulum] (s_ETR_er_p) => ETR[AT1G04310,AT1G66340,AT2G40940,AT3G04580,AT3G23150] [endoplasmic reticulum] (s_ETR_er_pa)
   modifier: Cu2+ [endoplasmic reticulum]
108. rx00394: (nothing) => PR1[AT2G14580,AT2G14610,SOTUB09G006090.1.1,SOTUB09G006100.1.1,SOTUB09G006110.1.1] [cytoplasm] (s_PR1_cyt_pa)
   modifier: ARR-B[AT1G49190,AT1G67710,AT2G01760,AT2G25180,AT2G27070,AT3G16857,AT3G62670,AT4G16110,AT4G31920,AT5G07210,AT5G58080] [nucleus] (s_ARRB_nuc_pa)
109. rx00740: PBP1[AT5G54490] [cytoplasm] (s_PBP1_cyt_p) => PBP1[AT5G54490] [cytoplasm] (s_PBP1_cyt_pa)
   modifier: Ca2+ [cytoplasm]
   note:PBP1 binding to PID is enhanced by Ca2+
110. rx00007: CTR|ETR [endoplasmic reticulum] (s_CTRETR_er_c) => CTR|ETR [endoplasmic reticulum] (s_CTRETR_er_ca)
   modifier: RTE1[AT2G26070]
111. rx00157: (nothing) => NAC032[AT1G77450]
   modifiers: ORA59[AT1G06160] [nucleus] (s_ORA59_nuc_pa), SCL14|TGA2,5,6
112. rx00741 (non-covalent binding): PBP1[AT5G54490] [cytoplasm] (s_PBP1_cyt_pa) + PID[AT2G34650] => PBP1|PID
   note:PBP1 binding to PID is enhanced by Ca2+
113. rx00009: EIN2[AT5G03280] [endoplasmic reticulum] (s_EIN2_er_p) => EIN2[AT5G03280] [endoplasmic reticulum] (s_EIN2_er_pa)
   modifier: ETP|SCF
114. rx00207 (non-covalent binding): HC-Pro [cytoplasm] (s_HCPro_cyt_p) + MIND1[AT5G24020] => HC-Pro|MIND1
   note:We demonstrated that HC-Pro reduces the ATPase activity of NtMinD and enlarged chloroplasts are observed in HC-Pro transgenic tobacco.
115. rx00315 (biochemical reaction): 9-cis-β-carotene => 9-cis-10′-apo-β-carotenal
   modifier: CCD[AT2G44990,AT4G32810]
116. rx00316 (biochemical reaction): 9-cis-10′-apo-β-carotenal => CL
   modifier: CCD[AT2G44990,AT4G32810]
117. rx00018 (non-covalent binding): EIN3(like)[AT2G27050,AT3G20770] [nucleus] (s_EIN3like_nuc_pa) + JAZ[AT1G17380,AT1G19180,AT1G30135,AT1G48500,AT1G70700,AT1G72450,AT1G74950,AT2G34600,AT3G17860,AT3G43440,AT5G13220,AT5G20900] [nucleus] => EIN3(like)|JAZ
118. rx00318: D14[AT3G03990] [cytoplasm] (s_D14_cyt_p) => D14[AT3G03990] [cytoplasm] (s_D14_cyt_pa)
   modifier: SL
119. rx00742: KRP1[AT4G27280] [cytoplasm] (s_KRP1_cyt_p) => KRP1[AT4G27280] [cytoplasm] (s_KRP1_cyt_pa)
   modifier: Ca2+ [cytoplasm]
   note:The CD-spec analysis suggested that CMI1 can bind Ca2+ at free Ca2+ concentrations ranging between 10−9 and 10−8 M
120. rx00043 (non-covalent binding): SCF + COI1[AT2G39940] [nucleus] + JA-Ile => COI1|JA-Ile|SCF
121. rx00645 (biochemical reaction): DZ => DZ-riboside
   KEGG r08074, KEGG ath00908, KEGG map00908
   note:In the two-step pathway, cytokinin ribotides are successively converted to the their ribosides and free bases, by as yet unidentified enzymes.
122. rx00539 (biochemical reaction): CA-CoA => BD
   modifier: CHY1[AT5G65940]
   note:Chy1 exhibits cinnamoyl-CoA hydrolase activity
123. rx00328 (biochemical reaction): prenyl-tRNA => cis-prenyl-tRNA
   KEGG map00908, KEGG r08077
124. rx00329 (biochemical reaction): cis-prenyl-tRNA => cZ-ribotide
   KEGG map00908, KEGG r08078
125. rx00520 (non-covalent binding): REM12[AT2G24680] + VPg [cytoplasm] (s_VPg_cyt_p) => REM12|VPg
   note:Then the interaction of REM1.2 with VPg was further confirmed by Y2H (Fig. 6b), Co-IP (Fig. 6c) and BiFC assays (Fig. 6d)
126. rx00331 (biochemical reaction): cZ-ribotide => cZ
   modifier: LOG[AT2G28305,AT2G35990,AT2G37210,AT3G53450,AT4G35190,AT5G06300,AT5G11950,AT5G26140]
127. rx00407: (nothing) => CO[AT5G15840,SOTUB02G033400.1.1]
   modifier: CDF1[PGSC0003DMG400018408,SOLTU.DM.05G005140.1] [nucleus]
   note:StCDF1 suppresses the transcription of CONSTANS
128. rx00646 (biochemical reaction): cZ => cZ-riboside
   KEGG r08080, KEGG ath00908, KEGG map00908
   note:In the two-step pathway, cytokinin ribotides are successively converted to the their ribosides and free bases, by as yet unidentified enzymes.
129. rx00408: (nothing) => SP6A[PGSC0003DMG400023365,SOLTU.DM.05G026370.1]
   modifier: SES[unknown]
   note:expression of SP6A is repressed by a small RNA
130. rx00159 (non-covalent binding): DELLA[AT1G14920,AT1G66350,AT2G01570,AT3G03450,AT5G17490] [nucleus] (s_DELLA_nuc_p) + JAZ[AT1G17380,AT1G19180,AT1G30135,AT1G48500,AT1G70700,AT1G72450,AT1G74950,AT2G34600,AT3G17860,AT3G43440,AT5G13220,AT5G20900] [nucleus] => DELLA|JAZ
131. rx00452: (nothing) => CYP81F4[AT4G37410]
   modifier: ORA59[AT1G06160] [nucleus] (s_ORA59_nuc_pa)
   note:Gene expression, VIGS, and ChIP analysis led to the identification of direct target genes of ORA59, ERF1, ROF2/FKBP65, UTR1, BGLU30/DIN2 as ACC-responsive genes, and CYP81F4, DR4, and ERF016 as MeJA-responsive genes.
132. rx00636 (non-covalent binding): CI [cytoplasm] (s_CI_cyt_p) + VPg [cytoplasm] (s_VPg_cyt_p) => CI|VPg
   note:The present BiFC study clearly demonstrates a CI self-interaction and interactions with all of the other PPV proteins directly in planta.
133. rx00521 (non-covalent binding): VPg [cytoplasm] (s_VPg_cyt_p) + EIF4E1[AT4G18040] => EIF4E|VPg
   note:we resolved the structure of VPg, revealing a previously unknown 3-dimensional (3D) fold, and characterized the VPg–eIF4E complex using NMR and biophysical techniques
134. rx00162 (non-covalent binding): MYC2[AT1G32640] [nucleus] (s_MYC2_nuc_pa) + DELLA[AT1G14920,AT1G66350,AT2G01570,AT3G03450,AT5G17490] [nucleus] (s_DELLA_nuc_p) => DELLA|MYC
135. rx00453: (nothing) => DR4[AT1G73330]
   modifier: ORA59[AT1G06160] [nucleus] (s_ORA59_nuc_pa)
   note:Gene expression, VIGS, and ChIP analysis led to the identification of direct target genes of ORA59, ERF1, ROF2/FKBP65, UTR1, BGLU30/DIN2 as ACC-responsive genes, and CYP81F4, DR4, and ERF016 as MeJA-responsive genes.
136. rx00357 (biochemical reaction): tZ-riboside => tZ-ribotide
   modifier: ADK[AT3G09820,AT5G03300]
   note:ADK is in fact phosphorylating CK ribosides. [...] All of the CK ribosides analyzed (iPR, ZR, cZR, and dihydrozeatin riboside [DZR]) showed significant accumulation in both sADK and amiADK plants.
137. rx00410: (nothing) => YUC[AT1G04180,AT4G13260,AT4G28720]
   modifier: MYC2[AT1G32640] [nucleus] (s_MYC2_nuc_pa)
   note:Overall, our analyses identified MYC2 as a positive regulator of the auxin biosynthesis-related genes YUC8 and YUC9, most probably through its interaction with the promoter G-box “tandem” 1-9-1 and/or the G-box #3. We provided multiple lines of evidence, including effector-reporter assays in N. benthamiana and A. thaliana leaf protoplasts, to demonstrate that all three MYC transcription factors bind to the YUC8 and YUC9 promoters in vivo, when the 1-9-1 G-box-tandem or the 3 G-box variants are present (Figure 4 and Figure 5 and Figure A2). Intriguingly, our experiments employing leaf protoplasts further validated that MYC2 acts as a direct regulator of YUC9 (Figure 5B).
138. rx00454: (nothing) => ERF016[AT5G21960]
   modifier: ORA59[AT1G06160] [nucleus] (s_ORA59_nuc_pa)
   note:Gene expression, VIGS, and ChIP analysis led to the identification of direct target genes of ORA59, ERF1, ROF2/FKBP65, UTR1, BGLU30/DIN2 as ACC-responsive genes, and CYP81F4, DR4, and ERF016 as MeJA-responsive genes.
139. rx00743 (non-covalent binding): KRP1[AT4G27280] [cytoplasm] (s_KRP1_cyt_pa) + ICR1[AT1G17140] => CMI1|ICR1
   note:His-ICR1 was immunoprecipitated together with His-CMI1 using anti-CMI1 antibodies in the presence of Ca2+
140. rx00360 (biochemical reaction): UDP-Glc + tZ => tZ-glucoside
   modifier: UGT[AT1G22400,AT2G36750,AT2G36800,AT5G05860,AT5G05870]
   KEGG ath00908
   note:UGT76C1 and UGT76C2 recognized all cytokinins and glucosylated the hormones at the N7 and N9 positions. UGT85A1, UGT73C5, and UGT73C1 recognized trans-zeatin and dihydrozeatin, which have an available hydroxyl group for glucosylation and formed the O-glucosides.
141. rx00411: (nothing) => BT4[AT5G67480]
   modifier: ERF11[AT1G28370] [nucleus]
   note:ERF11 binds specifically to the GCC box of the BT4 promoter to activate its transcription
142. rx00295 (non-covalent binding): SCF + GID[AT3G05120,AT3G63010,AT4G24210,AT5G27320,LOC_OS02G36974,LOC_OS05G33730] => GID|SCF
143. rx00455: LECRK19[AT5G60300] [cytoplasm] (s_LECRK19_cyt_p) => LECRK19[AT5G60300] [cytoplasm] (s_LECRK19_cyt_pa)
   modifier: eATP
   note:The extracellular domain of DORN1 was incubated with the indicated concentrations of radiolabeled ATP for 30 min; Samples containing 25 nM radio- labeled ATP in the presence of 10 nM to 10 mM of the unlabeled nucleotides were assayed for specific binding of labeled ATP;in planta ATP-binding assay using Arabidopsis protoplasts
144. rx00647 (biochemical reaction): iP-ribotide => iP-riboside
   KEGG r08069, KEGG ath00908, KEGG map00908
   note:In the two-step pathway, cytokinin ribotides are successively converted to the their ribosides and free bases, by as yet unidentified enzymes.
145. rx00522 (non-covalent binding): HC-Pro [cytoplasm] (s_HCPro_cyt_p) + EIF4E1[AT4G18040] => EIF4E|HC-Pro
   note:Here we show that HCpro of Potato virus A (PVA) interacts with both eIF4E and eIF(iso)4E
146. rx00457 (biochemical reaction): IAA [chloroplast] => IAA-Glu
   modifier: UGT84B1[AT2G23260]
   note:Only a fraction of IAA conjugates such as IAA–Ala, IAA–Leu, IAA–Phe, and others are hydrolysed back to free IAA via auxin amino acid conjugate hydrolases, whereas amino acid conjugates with IAA–Asp and IAA–Glu are thought to be precursors for a degradation pathway.
147. rx00211 (non-covalent binding): PAA2[AT2G05840] + HC-Pro [cytoplasm] (s_HCPro_cyt_p) => HC-Pro|PAA2
148. rx00744: BSU1[AT1G03445] [cytoplasm] (s_BSU1_cyt_p) => BSU1[AT1G03445] [cytoplasm] (s_BSU1_cyt_pa)
   modifier: BRI1[AT4G39400] [cytoplasm] (s_BRI1_cyt_pa)
   note:the brassinosteroid hormone receptor BRASSINOSTEROID INSENSITIVE 1 (BRI1) and the flagellin receptor FLAGELLIN SENSING 2 (FLS2), regulate downstream glycogen synthase kinase 3 (GSK3) and mitogen-activated protein (MAP) kinases, respectively, through phosphocoding of the BRI1-SUPPRESSOR1 (BSU1) phosphatase.
149. rx00648 (biochemical reaction): tZ-ribotide => tZ-riboside
   KEGG r08070, KEGG ath00908, KEGG map00908
   note:In the two-step pathway, cytokinin ribotides are successively converted to the their ribosides and free bases, by as yet unidentified enzymes.
150. rx00523 (transport): EDS1[AT3G48090] [cytoplasm] (s_EDS1_cyt_pa) => EDS1[AT3G48090] [nucleus]
   note:[...] EDS1 is capable of nuclear transport receptor (CRM1/XPO1)-mediated shuttling between the cytoplasm and nucleus through the nuclear pores. It is therefore likely that cytoplasmic and nuclear EDS1 pools communicate through the nuclear pores to coordinate resistance and cell death programs.
151. rx00458 (biochemical reaction): IAA [cytoplasm] => IAA-Asp
   modifier: GH3[AT2G47750,AT4G27260]
   note:The AtGH3-9 gene is involved in the regulation of the primary root growth of Arabidopsis, the overexpressed strains of GH3-8 showed decreased IAA level and increased IAA-Asp level, abnormal development morphology and growth retardation.
152. rx00212 (non-covalent binding): PBB2[AT5G40580] + HC-Pro [cytoplasm] (s_HCPro_cyt_p) => HC-Pro|PBB2
153. rx00651 (biochemical reaction): DZ-ribotide => DZ-riboside
   KEGG r08071, KEGG ath00908, KEGG map00908
   note:In the two-step pathway, cytokinin ribotides are successively converted to the their ribosides and free bases, by as yet unidentified enzymes.
154. rx00460 (biochemical reaction): Phe [cytoplasm] + L-Dopa => DOPAL + PAA
   modifier: ELI5[AT2G20340]
   KEGG k01593
   note:-
155. rx00456 (transport): EIJP1[AT2G24860] [chloroplast] => EIJP1[AT2G24860] [cytoplasm]
   note:Upon pathogen infection, EIJ1 relocalized from the chloroplast to the cytoplasm, where it interacted with EDS1, thereby restricting pathogen-triggered trafficking of EDS1 to the nucleus and compromising resistance at an early infection stage. [...] When plants are invaded by pathogens, EIJ1 is rapidly released from the chloroplast into the cytoplasm where it interacts with EDS1.